# RXRalpha-LXRbeta nuclear hormone receptor complex
Organism: Mus musculus
Complex Portal accession: CPX-679
Also called: RXRA-LXRB complex; NR2B1-NR1H2 complex
Assembly: Heterodimer

Member of the nuclear receptor (NR) family of ligand-regulated transcription factor complexes controlling the expression of numerous genes with a role in cellular differentiation, proliferation and apoptosis. Key modulator of macrophage cholesterol homeostasis and immune responses. Liver X receptors (LXR) function as lipid-activated transcription factors that mediate cholesterol, glucose and lipid metabolism and reverse cholesterol transport. The 9-cis retinoic acid receptor (retinoid X receptor, RXR) is an important member of the nuclear receptor family because it forms heterodimers with many other receptors, including the all-trans retinoic acid receptor (RAR). The effects of ligands on LXR, RXR, and other NRs are mediated through the ligand-binding domain (LBD). RXRA-LXRB is a permissive receptor that can be activated by the ligands of either partner. Upon ligand binding, the LBD undergoes a conformational change that results in the release of corepressors, the recruitment of coactivators, and the activation of transcription.

Properties: All RXR heterodimers cooperatively bind response elements composed of two hexameric half-sites arranged in a direct repeat configuration with characteristic inter‐half‐site spacings of 1-5 base-pairs (known as DR1-DR5, respectively), giving the complex specificity for a 12-mer motif. DR motifs are asymmetric and can be read in one direction only. RXR-LXR complexes preferentially bind DR4. RXR and partner NR first dimerize, then bind to the DNA which involves polar functional groups in the minor grooves of DNA, as well as a well-ordered hydration spine associating with the DNA structure. A minor groove compression at the protein-protein junction is also electrostatically favorable. RXR-LXR complexes preferentially bind DR4. RXR and partner NR first dimerize, then bind to the DNA which involves polar functional groups in the minor grooves of DNA, as well as a well-ordered hydration spine associating with the DNA structure. A minor groove compression at the protein-protein junction is also electrostatically favorable. The LBDs share a common, mainly alpha-helical, fold that embeds a hydrophopic ligand-binding pocket. Ligands can affect the conformation of the ligand-dependent activation function 2 (AF-2) residing in the C-terminal alpha helix. An agonist allows this alpha helix to cover the ligand-binding pocket, thereby providing one of the sides in the coactivator-binding pocket. Conversely, an antagonist induces a conformation change blocking the coactivator-binding site and/or leading to recruitment of corepressors.

Gene Ontology: retinoic acid binding (GO:0001972); oxysterol binding (GO:0008142); DNA-binding transcription factor activity, RNA polymerase II-specific (GO:0000981); mRNA transcription from RNA polymerase II promoter (GO:0042789); RNA polymerase II transcription factor complex (GO:0090575); retinoic acid-responsive element binding (GO:0044323); positive regulation of transcription from RNA polymerase II promoter (GO:0045944); hormone-mediated signaling pathway (GO:0009755)

Components:
- Rxra (Retinoic acid receptor RXR-alpha, UniProt P28700), 1 copy
- Nr1h2 (Oxysterols receptor LXR-beta, UniProt Q60644), 1 copy

Ligands: 9-cis-retinoic acid (CHEBI:50648); oxysterol (CHEBI:53030)
Evidence: biological system reconstruction evidence based on orthology evidence used in manual assertion (ECO:0005544)
References: PMID 25271621, PMID 18800767, PMID 16107141